MNXR115514: helper-component proteinase

Reaction: cleaved helper component proteinase + C-terminal proteinogenic amino-acid residue = helper component proteinase + H2O
Not balanced or not checked.
Compounds:
- cleaved helper component proteinase (MNXM16743; metacycM:Cleaved-Helper-Comp-Proteinease)
- C-terminal proteinogenic amino-acid residue (MNXM729060; chebi:90782), C2H2NO2*2, charge -1, SMILES [*]N[C@@H]([*])C(=O)[O-]
- helper component proteinase (MNXM18321; metacycM:helper-component-proteinease)
- H2O (WATER; mnx:WATER), H2O, charge 0, SMILES [H]O[H]
EC numbers: 3.4.22.45 (helper-component proteinase)

The same reaction in each source database:
- MetaCyc 3.4.22.45-RXN: helper component proteinase + H2O => cleaved helper component proteinase + a peptide
